Olfr629 (MGI:MGI:3030463)
GO-CAM causal activity model. Organism: Mus musculus.

Annotated activities:
- Or52ae9 acts causally upstream of or within sensory perception of smell [PMID 14611657]
- Or52ae9 acts causally upstream of or within G protein-coupled receptor signaling pathway [PMID 14611657]
- Or52ae9 has olfactory receptor activity [PMID 14611657]
Other statements:
- Or52ae9 (located in membrane) [PMID 14611657]